# NtrC regulon

Organism: Oceanicola granulosus HTCC2516
Source: RegPrecise 3
Regulator type: Transcription factor
Regulation mode: activator (repressor)
Size: 19 genes in 4 operons
Method: comparative genomics reconstruction; positions are relative to the first gene's start codon

Regulated operons:
- urtA-urtB-urtB-urtD-urtE. Site: CGCCCGATAATGGGGCG at -319 (score 3.9). Genes: urtA (OG2516_01039): Urea ABC transporter, substrate-binding component; urtB (OG2516_01034): Urea ABC transporter, permease component 1; urtB (OG2516_01029): Urea ABC transporter, permease component 2; urtD (OG2516_01024): Urea ABC transporter, ATP-binding component 1; urtE (OG2516_01019): Urea ABC transporter, ATP-binding component 1.
- glnB-glnA. Site: TGCCCAATCTTTGTGCC at -148 (score 4.4). Genes: glnB (OG2516_02329): Nitrogen regulatory protein P-II; glnA (OG2516_02324): Glutamine synthetase type I (EC 6.3.1.2).
- ureD-ureA-ureB-ureC-ureE-ureF-ureG. Site: CGCCCCATTATCGGGCG at -66 (score 3.9). Genes: ureD (OG2516_01044): Urease accessory protein, UreD; ureA (OG2516_01049): Urease, gamma subunit (EC 3.5.1.5); ureB (OG2516_01054): Urease, beta subunit (EC 3.5.1.5); ureC (OG2516_01059): Urease, alpha subunit (EC 3.5.1.5); ureE (OG2516_01064): Urease accessory protein, UreE; ureF (OG2516_01069): Urease accessory protein, UreF; ureG (OG2516_01074): Urease accessory protein, UreG.
- nifR3-ntrB-ntrC-ntrY-ntrX. Sites: CGCACAAAAAACAGGCA at -110 (score 4.4); CGCACAATGTTTGAGCA at -18 (score 4.7). Genes: nifR3 (OG2516_04471): Predicted oxidoreductase, FAD binding; ntrB (OG2516_04466): Nitrogen regulation protein NR(II) (EC 2.7.3.-); ntrC (OG2516_04461): Nitrogen regulation protein NR(I), Fis family; ntrY (OG2516_04456): Nitrogen regulation protein NtrY, sensor kinase (EC 2.7.3.-); ntrX (OG2516_04451): Nitrogen assimilation transcriptional regulator NtrX, Fis family.

Biological process: Nitrogen assimilation
Effector: Phosphorylated NtrB, signal histidine kinase
Regulator family: Fis
Regulator locus tag: OG2516_04461
Regulog: NtrC - Rhodobacterales
